Compound: Gymnemic acid I
KEGG compound C08947

## Properties
  Formula: C43H66O14
  Exact mass: 806.4453
  Mol weight: 806.97

## Classification
  Lipids > PR  Prenol lipids > PR01 Isoprenoids > PR0106 C30 isoprenoids (triterpenes) > PR010615 Oleanane triterpenoids
  Phytochemical compounds > Terpenoids > Triterpenoids (C30) > Dammarenes
  Glycosides > O-glycosides > Saponins > Triterpenoid

## Cross-references
  CAS: 122168-40-5
  PubChem: 11139
  ChEBI: 5577
  LIPIDMAPS: LMPR0106150031
  KNApSAcK: C00003523
  NIKKAJI: J451.580C
